Relations of Homo sapiens PKM in Recon X, through Pathway Commons
The pairs below are inferred automatically from reactions and complexes. Any citations are for those, not for the pair itself.

PKM catalyses a step that follows the step catalysed by ACSL1 [PMID 1735445, 1988962, 2355017, 6361812, 7892212, 9784915 and 1 more]; ACSL3 [PMID 1735445, 1988962, 2355017, 6361812, 7892212, 9784915 and 1 more]; ACSL4 [PMID 1735445, 1988962, 2355017, 6361812, 7892212, 9784915 and 1 more]; ACSL5 [PMID 1735445, 1988962, 2355017, 6361812, 7892212, 9784915 and 1 more]; ADH1A [PMID 1968061, 3511062, 4436331, 8460164]; ADH1B [PMID 1968061, 3511062, 4436331, 8460164]; ADH1C [PMID 1968061, 3511062, 4436331, 8460164]; ADH4 [PMID 1968061, 3511062, 4436331, 8460164]; ADH5 [PMID 1968061, 3511062, 4436331, 8460164]; ADH6 [PMID 1968061, 3511062, 4436331, 8460164]; ADH7 [PMID 1968061, 3511062, 4436331, 8460164]; AK1 [PMID 1854723]; AK5 [PMID 1854723, 9434148, 10215863]; AK7 [PMID 1854723]; APRT [PMID 6014, 20958, 1296212, 3003500, 4383524, 4391087 and 12 more]; ASNS [PMID 1968061, 2564390, 2886907, 3511062]; ATP6V0A1 [PMID 1896471, 2040271, 3126495, 10224039, 11960989, 12628346 and 5 more]; ATP6V0A2 [PMID 1896471, 2040271, 3126495, 10224039, 11960989, 12628346 and 5 more]; ATP6V0A4 [PMID 1896471, 2040271, 3126495, 10224039, 11960989, 12628346 and 5 more]; ATP6V0B [PMID 1896471, 2040271, 3126495, 10224039, 11960989, 12628346 and 5 more]; ATP6V0C [PMID 1896471, 2040271, 3126495, 10224039, 11960989, 12628346 and 5 more]; ATP6V0D1 [PMID 1896471, 2040271, 3126495, 10224039, 11960989, 12628346 and 5 more]; ATP6V0D2 [PMID 1896471, 2040271, 3126495, 10224039, 11960989, 12628346 and 5 more]; ATP6V0E1 [PMID 1896471, 2040271, 3126495, 10224039, 11960989, 12628346 and 5 more]; ATP6V1A [PMID 1896471, 2040271, 3126495, 10224039, 11960989, 12628346 and 5 more].
PKM catalyses a step that follows the step catalysed by ATP6V1B1 [PMID 1896471, 2040271, 3126495, 10224039, 11960989, 12628346 and 5 more]; ATP6V1B2 [PMID 1896471, 2040271, 3126495, 10224039, 11960989, 12628346 and 5 more]; ATP6V1C1 [PMID 1896471, 2040271, 3126495, 10224039, 11960989, 12628346 and 5 more]; ATP6V1C2 [PMID 1896471, 2040271, 3126495, 10224039, 11960989, 12628346 and 5 more]; ATP6V1D [PMID 1896471, 2040271, 3126495, 10224039, 11960989, 12628346 and 5 more]; ATP6V1E1 [PMID 1896471, 2040271, 3126495, 10224039, 11960989, 12628346 and 5 more]; ATP6V1E2 [PMID 1896471, 2040271, 3126495, 10224039, 11960989, 12628346 and 5 more]; ATP6V1F [PMID 1896471, 2040271, 3126495, 10224039, 11960989, 12628346 and 5 more]; ATP6V1G1 [PMID 1896471, 2040271, 3126495, 10224039, 11960989, 12628346 and 5 more]; ATP6V1G2 [PMID 1896471, 2040271, 3126495, 10224039, 11960989, 12628346 and 5 more]; ATP6V1G3 [PMID 1896471, 2040271, 3126495, 10224039, 11960989, 12628346 and 5 more]; ATP6V1H [PMID 1896471, 2040271, 3126495, 10224039, 11960989, 12628346 and 5 more]; BCAT1 [PMID 1968061, 3511062, 6933702, 9165094]; CAD [PMID 1968061, 3511062]; CFAP410 [PMID 1735445, 1988962, 2355017, 6361812, 7892212]; CRAT [PMID 1735445, 1988962, 2355017, 3759988, 6361812, 7892212 and 1 more]; CTPS2 [PMID 1968061, 3511062]; CYB5D1 [PMID 1296212, 3003500, 4762917, 4797019, 4822504, 5059882 and 4 more]; DTYMK [PMID 8967971, 10585400]; ELOVL1 [PMID 1735445, 1988962, 2355017, 6361812, 7892212, 10970790]; ENO2 [PMID 5939, 1854723, 1896471, 2040271, 2045099, 2462567 and 14 more]; ENO3 [PMID 5939, 1854723, 1896471, 2040271, 2462567, 3126495 and 13 more]; ENTPD1 [PMID 31912, 237878, 1968061, 3511062, 4380255, 8981046 and 3 more]; ENTPD2 [PMID 31912, 237878, 1968061, 3511062, 4380255, 8981046 and 3 more]; ENTPD3 [PMID 31912, 237878, 1968061, 3511062, 4380255, 8981046 and 3 more].
PKM catalyses a step that follows the step catalysed by ENTPD8 [PMID 31912, 237878, 1968061, 3511062, 4380255, 8981046 and 3 more]; ESD [PMID 1968061, 3511062, 4436331, 8460164]; FTCD [PMID 1968061, 3511062, 12815595]; GFPT1 [PMID 1460020, 1968061, 3511062, 10198162, 11842094]; GFPT2 [PMID 1460020, 1968061, 3511062, 10198162, 11842094]; GLUL [PMID 1296212, 3003500, 4762917, 4797019, 4822504, 5059882 and 1 more]; GMPS [PMID 1968061, 3511062]; GOT1 [PMID 1968061, 2225456, 3346220, 3511062, 6930651, 7113743 and 2 more]; GPT [PMID 1296212, 1968061, 3003500, 3511062, 4762917, 4797019 and 6 more]; GPT2 [PMID 1296212, 1968061, 3003500, 3511062, 4762917, 4797019 and 6 more]; GPX2 [PMID 1968061, 3511062, 15802613, 17015272, 17015273]; GPX4 [PMID 1968061, 3511062, 15802613, 17015272, 17015273]; GSR [PMID 1968061, 3511062, 10708558]; GSS [PMID 1968061, 3511062]; GUK1 [PMID 1854723, 8663313]; HACD1 [PMID 1296212, 1968061, 3003500, 3511062, 4762917, 4797019 and 8 more]; HACD2 [PMID 1296212, 1968061, 3003500, 3511062, 4762917, 4797019 and 8 more]; HAGH [PMID 1968061, 3511062, 8550579, 15117945]; HIBCH [PMID 1968061, 3511062]; HMGCR [PMID 1735445, 1988962, 2355017, 2991281, 6361812, 7892212]; HPRT1 [PMID 6014, 20958, 1296212, 3003500, 4383524, 4391087 and 12 more]; IDH1 [PMID 1735445, 1988962, 2355017, 6361812, 7892212]; IDH2 [PMID 1735445, 1988962, 2355017, 6361812, 7892212]; KYAT1 [PMID 1968061, 3511062, 8908429, 10559215, 10756023, 13357462 and 1 more]; LDHA [PMID 1296212, 2440048, 3003500, 4762917, 4797019, 4822504 and 6 more].
PKM catalyses a step that follows the step catalysed by LDHAL6A [PMID 1296212, 2440048, 3003500, 4762917, 4797019, 4822504 and 6 more]; LDHAL6B [PMID 1296212, 2440048, 3003500, 4762917, 4797019, 4822504 and 6 more]; LDHB [PMID 1296212, 2440048, 3003500, 4762917, 4797019, 4822504 and 6 more]; LDHD [PMID 1296212, 3003500, 4762917, 4797019, 4822504, 5059882 and 5 more]; LGSN [PMID 1296212, 3003500, 4762917, 4797019, 4822504, 5059882 and 1 more]; MARK1 [PMID 1735445, 1988962, 2355017, 6361812, 7892212]; ME1 [PMID 1296212, 1993674, 3003500, 4762917, 4797019, 4822504 and 4 more]; MECR [PMID 1968061, 3511062, 9639574, 15845418, 16600197]; MPST [PMID 1296212, 3003500, 4762917, 4797019, 4822504, 4828222 and 4 more]; NADK [PMID 1854723, 1896471, 2040271, 3126495, 11594753, 11960989 and 4 more]; NADSYN1 [PMID 1968061, 3511062]; NME1 [PMID 1854723, 8967971, 9924799, 10585400]; NME2 [PMID 1854723, 8967971, 9924799, 10585400]; NME3 [PMID 1854723, 8967971, 10585400]; NME6 [PMID 1854723, 8967971, 10585400]; OPLAH [PMID 1968061, 3511062, 9751079]; PCK1 [PMID 1854723, 1896471, 2040271, 2981716, 3126495, 8325643 and 12 more]; PECR [PMID 1968061, 3511062, 9639574, 15845418, 16600197]; PFKL [PMID 1735445, 1988962, 2355017, 6361812, 7892212]; PFKM [PMID 1735445, 1988962, 2355017, 6361812, 7892212]; PFKP [PMID 1735445, 1988962, 2355017, 6361812, 7892212]; PPAT [PMID 1968061, 3511062, 8106516, 8380692, 9108165]; PPCDC [PMID 438652, 1735445, 1988962, 2355017, 6173037, 6361812 and 4 more]; SGPL1 [PMID 1459, 8132483, 14598172, 18406340]; SLC15A2 [PMID 1968061, 3511062, 12905028].
PKM catalyses a step that follows the step catalysed by SLC16A3 [PMID 1296212, 3003500, 4762917, 4797019, 4822504, 5059882 and 13 more]; SLC16A7 [PMID 1296212, 3003500, 4762917, 4797019, 4822504, 5059882 and 14 more]; SLC1A1 [PMID 1968061, 3511062, 14530974]; SLC1A2 [PMID 1968061, 3511062, 14530974]; SLC1A4 [PMID 1968061, 3511062, 11824937, 14502423]; SLC1A5 [PMID 1296212, 3003500, 4762917, 4797019, 4822504, 5059882 and 2 more]; SLC1A6 [PMID 1968061, 3511062, 14530974]; SLC1A7 [PMID 1968061, 3511062, 14530974]; SLC25A12 [PMID 1968061, 3511062, 14598172]; SLC25A13 [PMID 1968061, 3511062, 14598172]; SLC25A18 [PMID 1968061, 3511062, 14598172]; SLC25A19 [PMID 1296212, 3003500, 4762917, 4797019, 4822504, 5059882 and 9 more]; SLC25A20 [PMID 1968061, 3511062, 10823827]; SLC25A22 [PMID 1968061, 3511062, 14598172]; SLC27A2 [PMID 1735445, 1988962, 2355017, 6361812, 7892212, 9784915 and 1 more]; SLC27A5 [PMID 1735445, 1988962, 2355017, 6361812, 6639941, 7892212]; SLC38A1 [PMID 1296212, 3003500, 4762917, 4797019, 4822504, 5059882 and 7 more]; SLC38A2 [PMID 1296212, 3003500, 4762917, 4797019, 4822504, 5059882 and 7 more]; SLC38A3 [PMID 1296212, 3003500, 4762917, 4797019, 4822504, 5059882 and 3 more]; SLC38A4 [PMID 1296212, 3003500, 4762917, 4797019, 4822504, 5059882 and 7 more]; SLC38A5 [PMID 1296212, 3003500, 4762917, 4797019, 4822504, 5059882 and 3 more]; SLC3A2 [PMID 1296212, 3003500, 4762917, 4797019, 4822504, 5059882 and 6 more]; SLC6A14 [PMID 1296212, 3003500, 4762917, 4797019, 4822504, 5059882 and 8 more]; SLC7A10 [PMID 1296212, 3003500, 4762917, 4797019, 4822504, 5059882 and 4 more]; SLC7A5 [PMID 1296212, 3003500, 4762917, 4797019, 4822504, 5059882 and 3 more].
PKM catalyses a step that follows the step catalysed by SLC7A6 [PMID 1296212, 3003500, 4762917, 4797019, 4822504, 5059882 and 8 more]; SLC7A7 [PMID 1296212, 3003500, 4762917, 4797019, 4822504, 5059882 and 3 more]; SLC7A9 [PMID 1296212, 1968061, 3003500, 3511062, 4762917, 4797019 and 9 more]; SOAT1 [PMID 1735445, 1988962, 2355017, 6361812, 7892212, 8407899 and 1 more]; TCIRG1 [PMID 1896471, 2040271, 3126495, 10224039, 11960989, 12628346 and 5 more]; TMEM54 [PMID 1296212, 3003500, 4762917, 4797019, 4822504, 5059882 and 3 more]; UCK1 [PMID 1527001, 7864626, 8509416, 10449533, 11108725, 17180682]; UCK2 [PMID 1527001, 7864626, 8509416, 10449533, 11108725, 17180682]; UEVLD [PMID 1296212, 2440048, 3003500, 4762917, 4797019, 4822504 and 6 more].
PKM catalyses a step that precedes the step catalysed by ACAA1 [PMID 1735445, 1988962, 2355017, 6361812, 7892212, 8584017]; ACAA2 [PMID 1735445, 1988962, 2355017, 6361812, 7892212, 8584017]; ACAT1 [PMID 1735445, 1988962, 2355017, 6361812, 7892212, 8584017]; ACAT2 [PMID 1735445, 1988962, 2355017, 6361812, 7892212, 8584017]; ACSL1 [PMID 1735445, 1988962, 2355017, 6361812, 7892212, 9784915 and 1 more]; ACSL3 [PMID 1735445, 1988962, 2355017, 6361812, 7892212, 9784915 and 1 more]; ACSL4 [PMID 1735445, 1988962, 2355017, 6361812, 7892212, 9784915 and 1 more]; ACSL5 [PMID 1735445, 1988962, 2355017, 6361812, 7892212, 9784915 and 2 more]; ADCY1 [PMID 1427768, 1677768, 1854723, 1896471, 2001286, 2040271 and 41 more]; ADCY10 [PMID 1427768, 1677768, 1854723, 1896471, 2001286, 2040271 and 41 more]; ADCY3 [PMID 1427768, 1677768, 1854723, 1896471, 2001286, 2040271 and 42 more]; ADCY4 [PMID 1427768, 1677768, 1854723, 1896471, 2001286, 2040271 and 41 more]; ADCY5 [PMID 1427768, 1677768, 1854723, 1896471, 2001286, 2040271 and 41 more]; ADCY6 [PMID 1427768, 1677768, 1854723, 1896471, 2001286, 2040271 and 41 more]; ADCY7 [PMID 1427768, 1677768, 1854723, 1896471, 2001286, 2040271 and 41 more]; ADCY9 [PMID 1427768, 1677768, 1854723, 1896471, 2001286, 2040271 and 41 more]; ADH1A [PMID 1968061, 3511062, 4436331, 8460164]; ADH1B [PMID 1968061, 3511062, 4436331, 8460164]; ADH1C [PMID 1968061, 3511062, 4436331, 8460164]; ADH4 [PMID 1968061, 3511062, 4436331, 8460164]; ADH5 [PMID 1968061, 3511062, 4436331, 8460164]; ADH6 [PMID 1968061, 3511062, 4436331, 8460164]; ADH7 [PMID 1968061, 3511062, 4436331, 8460164]; ANPEP [PMID 1968061, 3511062, 12675513]; APRT [PMID 6014, 20958, 4383524, 4391087, 7107625, 7107626 and 5 more].
PKM catalyses a step that precedes the step catalysed by ATP6V0A1 [PMID 1896471, 2040271, 3126495, 10224039, 11960989, 12628346 and 5 more]; ATP6V0A2 [PMID 1896471, 2040271, 3126495, 10224039, 11960989, 12628346 and 5 more]; ATP6V0A4 [PMID 1896471, 2040271, 3126495, 10224039, 11960989, 12628346 and 5 more]; ATP6V0B [PMID 1896471, 2040271, 3126495, 10224039, 11960989, 12628346 and 5 more]; ATP6V0C [PMID 1896471, 2040271, 3126495, 10224039, 11960989, 12628346 and 5 more]; ATP6V0D1 [PMID 1896471, 2040271, 3126495, 10224039, 11960989, 12628346 and 5 more]; ATP6V0D2 [PMID 1896471, 2040271, 3126495, 10224039, 11960989, 12628346 and 5 more]; ATP6V0E1 [PMID 1896471, 2040271, 3126495, 10224039, 11960989, 12628346 and 5 more]; ATP6V1A [PMID 1896471, 2040271, 3126495, 10224039, 11960989, 12628346 and 5 more]; ATP6V1B1 [PMID 1896471, 2040271, 3126495, 10224039, 11960989, 12628346 and 5 more]; ATP6V1B2 [PMID 1896471, 2040271, 3126495, 10224039, 11960989, 12628346 and 5 more]; ATP6V1C1 [PMID 1896471, 2040271, 3126495, 10224039, 11960989, 12628346 and 5 more]; ATP6V1C2 [PMID 1896471, 2040271, 3126495, 10224039, 11960989, 12628346 and 5 more]; ATP6V1D [PMID 1896471, 2040271, 3126495, 10224039, 11960989, 12628346 and 5 more]; ATP6V1E1 [PMID 1896471, 2040271, 3126495, 10224039, 11960989, 12628346 and 5 more]; ATP6V1E2 [PMID 1896471, 2040271, 3126495, 10224039, 11960989, 12628346 and 5 more]; ATP6V1F [PMID 1896471, 2040271, 3126495, 10224039, 11960989, 12628346 and 5 more]; ATP6V1G1 [PMID 1896471, 2040271, 3126495, 10224039, 11960989, 12628346 and 5 more]; ATP6V1G2 [PMID 1896471, 2040271, 3126495, 10224039, 11960989, 12628346 and 5 more]; ATP6V1G3 [PMID 1896471, 2040271, 3126495, 10224039, 11960989, 12628346 and 5 more]; ATP6V1H [PMID 1896471, 2040271, 3126495, 10224039, 11960989, 12628346 and 5 more]; BCAT1 [PMID 1968061, 3511062, 6933702, 9165094]; CAD [PMID 6469715, 8967971, 10347152, 10585400]; CFAP410 [PMID 1735445, 1988962, 2355017, 6361812, 7892212]; CNDP1 [PMID 1296212, 3003500, 4762917, 4797019, 4822504, 4919261 and 5 more].
PKM catalyses a step that precedes the step catalysed by CNDP2 [PMID 1296212, 3003500, 4762917, 4797019, 4822504, 4919261 and 5 more]; CRAT [PMID 1735445, 1988962, 2355017, 3759988, 6361812, 7892212 and 1 more]; DTYMK [PMID 8967971, 10585400]; ELOVL1 [PMID 1735445, 1988962, 2355017, 6361812, 7892212, 10970790]; ENO2 [PMID 5939, 6626557, 8967971, 10585400]; ENO3 [PMID 5939, 6626557, 8967971, 10585400]; ENTPD1 [PMID 31912, 237878, 1854723, 1968061, 3511062, 4380255 and 6 more]; ENTPD2 [PMID 31912, 237878, 1968061, 3511062, 4380255, 8981046 and 3 more]; ENTPD3 [PMID 31912, 237878, 1854723, 1968061, 3511062, 4380255 and 4 more]; ENTPD8 [PMID 31912, 237878, 1854723, 1968061, 3511062, 4380255 and 4 more]; ESD [PMID 1968061, 3511062, 4436331, 8460164]; FDFT1 [PMID 1318747, 1527001, 7864626, 8509416, 11108725, 17180682]; FPGS [PMID 1968061, 3511062, 10777604]; GAD1 [PMID 1924293, 1968061, 3511062, 8088791]; GAD2 [PMID 1924293, 1968061, 3511062, 8088791]; GCLC [PMID 1968061, 3511062]; GCLM [PMID 1968061, 3511062]; GGT1 [PMID 1296212, 1968061, 3003500, 3511062, 4762917, 4797019 and 4 more]; GLO1 [PMID 1968061, 3511062, 7684374, 8449929]; GLUL [PMID 1968061, 3511062]; GOT1 [PMID 1968061, 2225456, 3346220, 3511062, 6930651, 7113743 and 1 more]; GPT [PMID 1296212, 1854723, 1896471, 1931970, 1968061, 2040271 and 17 more]; GPT2 [PMID 1296212, 1854723, 1968061, 3003500, 3511062, 4762917 and 7 more]; GPX2 [PMID 1968061, 3511062, 15802613, 17015272, 17015273]; GPX4 [PMID 1968061, 3511062, 15802613, 17015272, 17015273].
PKM catalyses a step that precedes the step catalysed by HADHB [PMID 1735445, 1988962, 2355017, 6361812, 7892212, 8584017]; HIBCH [PMID 1968061, 3511062]; HPRT1 [PMID 6014, 20958, 4383524, 4391087, 7107625, 7107626 and 5 more]; IDH1 [PMID 319948, 894284, 1296212, 1735445, 1988962, 2355017 and 11 more]; IDH2 [PMID 319948, 894284, 1296212, 1735445, 1988962, 2355017 and 11 more]; KYAT1 [PMID 1896471, 1968061, 2040271, 3126495, 3511062, 7883047 and 13 more]; LAP3 [PMID 1968061, 3511062, 12675513]; LDHA [PMID 1854723, 1896471, 1996957, 2040271, 2440048, 3126495 and 13 more]; LDHAL6A [PMID 1854723, 1896471, 1996957, 2040271, 2440048, 3126495 and 13 more]; LDHAL6B [PMID 1854723, 2440048, 8967971, 10585400, 11377399, 15240094]; LDHB [PMID 1854723, 1896471, 1996957, 2040271, 2440048, 3126495 and 15 more]; LDHD [PMID 8967971, 10585400, 11955284, 12127981]; LGSN [PMID 1968061, 3511062]; MARK1 [PMID 1735445, 1988962, 2355017, 6361812, 7892212]; MECR [PMID 1968061, 3511062, 9639574, 15845418, 16600197]; MYO5B [PMID 1735445, 1988962, 2355017, 6361812, 7892212, 8584017]; NADK [PMID 1854723, 1896471, 2040271, 3126495, 11594753, 11960989 and 4 more]; NANS [PMID 8967971, 10585400, 10749855]; NME1 [PMID 1854723, 8967971, 9924799, 10585400]; NME2 [PMID 1854723, 8967971, 9924799, 10585400]; NME3 [PMID 1854723, 8967971, 10585400]; NME6 [PMID 1854723, 8967971, 10585400]; PECR [PMID 1968061, 3511062, 9639574, 15845418, 16600197]; PFKL [PMID 1735445, 1988962, 2355017, 6361812, 7892212]; PFKM [PMID 1735445, 1988962, 2355017, 6361812, 7892212].
PKM catalyses a step that precedes the step catalysed by PFKP [PMID 1735445, 1988962, 2355017, 6361812, 7892212]; PLPBP [PMID 1296212, 3003500, 4762917, 4797019, 4822504, 5059882 and 1 more]; PPCDC [PMID 438652, 1735445, 1988962, 2355017, 6173037, 6361812 and 4 more]; PSAT1 [PMID 1968061, 3511062, 12633500]; SGPL1 [PMID 1459, 8132483, 14598172, 18406340]; SLC16A3 [PMID 7835905, 8476015, 8967971, 9425115, 9508842, 9649795 and 6 more]; SLC16A7 [PMID 7835905, 8476015, 8967971, 9425115, 9508842, 9649795 and 7 more]; SLC17A6 [PMID 1968061, 3511062, 11432869, 12811560, 15383652]; SLC17A7 [PMID 1968061, 3511062, 11432869, 12811560, 15383652]; SLC17A8 [PMID 1968061, 3511062, 11432869, 12811560, 15383652]; SLC1A4 [PMID 1296212, 3003500, 4762917, 4797019, 4822504, 5059882 and 2 more]; SLC1A5 [PMID 1296212, 3003500, 4762917, 4797019, 4822504, 5059882 and 2 more]; SLC25A12 [PMID 1968061, 3511062, 14598172]; SLC25A13 [PMID 1968061, 3511062, 14598172]; SLC25A18 [PMID 1968061, 3511062, 14598172]; SLC25A19 [PMID 8967971, 10585400, 11226231]; SLC25A22 [PMID 1968061, 3511062, 14598172]; SLC27A2 [PMID 1735445, 1988962, 2355017, 6361812, 7892212, 9784915 and 1 more]; SLC27A5 [PMID 1735445, 1988962, 2355017, 6361812, 6639941, 7892212]; SLC36A1 [PMID 1296212, 3003500, 4762917, 4797019, 4822504, 5059882 and 3 more]; SLC38A3 [PMID 1296212, 3003500, 4762917, 4797019, 4822504, 5059882 and 3 more]; SLC38A5 [PMID 1296212, 3003500, 4762917, 4797019, 4822504, 5059882 and 3 more]; SLC3A1 [PMID 1296212, 3003500, 4762917, 4797019, 4822504, 5059882 and 5 more]; SLC3A2 [PMID 1296212, 1968061, 3003500, 3511062, 4762917, 4797019 and 6 more]; SLC7A10 [PMID 1296212, 3003500, 4762917, 4797019, 4822504, 5059882 and 4 more].
PKM catalyses a step that precedes the step catalysed by SLC7A11 [PMID 1968061, 3511062, 14770310]; SLC7A5 [PMID 1296212, 3003500, 4762917, 4797019, 4822504, 5059882 and 3 more]; SLC7A6 [PMID 1296212, 3003500, 4762917, 4797019, 4822504, 5059882 and 6 more]; SLC7A9 [PMID 1296212, 1968061, 3003500, 3511062, 4762917, 4797019 and 13 more]; TCIRG1 [PMID 1896471, 2040271, 3126495, 10224039, 11960989, 12628346 and 5 more]; TMEM54 [PMID 8967971, 10585400]; UCK1 [PMID 1527001, 7864626, 8509416, 10449533, 11108725, 17180682]; UCK2 [PMID 1527001, 7864626, 8509416, 10449533, 11108725, 17180682]; UEVLD [PMID 2440048, 8967971, 10585400, 11377399, 15240094].
PKM controls consumption of (R)-carnitine [PMID 1735445, 1988962, 2355017, 6361812, 7892212]; 2-trans,6-trans-farnesyl diphosphate(3-) [PMID 1527001, 7864626, 8509416, 11108725, 17180682]; ADP; L-cysteinylglycine [PMID 1968061, 3511062]; L-glutamate(1-) [PMID 1968061, 3511062]; L-glutamine [PMID 1296212, 3003500, 4762917, 4797019, 4822504, 5059882 and 1 more]; arachidonoyl-CoA(4-) [PMID 1735445, 1988962, 2355017, 6361812, 7892212]; coenzyme A(4-) [PMID 1735445, 1988962, 2355017, 6361812, 7892212]; dTDP(3-) [PMID 8967971, 10585400]; dTTP(4-) [PMID 8967971, 10585400]; glutathionate(1-) [PMID 1968061, 3511062]; phosphoenolpyruvate [PMID 8967971, 10585400, 25388478]; presqualene diphosphate(3-) [PMID 1527001, 7864626, 8509416, 11108725, 17180682]; pyruvate [PMID 1296212, 3003500, 4762917, 4797019, 4822504, 5059882 and 3 more].
PKM controls production of (R)-carnitine [PMID 1735445, 1988962, 2355017, 6361812, 7892212]; 2-oxoglutaramate [PMID 1296212, 3003500, 4762917, 4797019, 4822504, 5059882 and 1 more]; 2-trans,6-trans-farnesyl diphosphate(3-) [PMID 1527001, 7864626, 8509416, 11108725, 17180682]; ATP(4-) [PMID 1854723, 1896471, 2040271, 3126495, 11960989, 15982340 and 3 more]; L-alanine [PMID 1296212, 3003500, 4762917, 4797019, 4822504, 5059882 and 1 more]; L-cysteinylglycine [PMID 1968061, 3511062]; L-glutamate(1-) [PMID 1968061, 3511062]; arachidonoyl-CoA(4-) [PMID 1735445, 1988962, 2355017, 6361812, 7892212]; coenzyme A(4-) [PMID 1735445, 1988962, 2355017, 6361812, 7892212]; dTDP(3-) [PMID 8967971, 10585400]; dTTP(4-) [PMID 8967971, 10585400]; glutathionate(1-) [PMID 1968061, 3511062]; phosphoenolpyruvate [PMID 8967971, 10585400]; presqualene diphosphate(3-) [PMID 1527001, 7864626, 8509416, 11108725, 17180682]; pyruvate [PMID 1854723, 1896471, 2040271, 3126495, 8967971, 10585400 and 5 more].